Pathway figure: CO causes the dissociation of the metabolism between remethylation cycle and transsulfuration pathway
Paper: Carbon monoxide stimulates global protein methylation via its inhibitory action on cystathionine β-synthase. Takehiro Yamamoto, et al. J Clin Biochem Nutr. 2011 Jan;48(1):96-100. PMC3022073, F1

Caption: CO causes the dissociation of the metabolism between remethylation cycle and transsulfuration pathway. Metabolomic analysis concerned with sulfur-containing amino acids was performed with CO-releasing molecule (CORM)-treated U937 cells. Metabolites were extracted at time 0 and 0.5 h after 100 µM CORM administration. Data represent the mean ± SD of samples from 4 independent experiments. Asterisks indicate statistically significant differences (unpaired Students’t test,). *: p<0.05; **: p<0.01. AdOX; oxidized adenosine, CBS; cystathionine β-synthase, SAH; S-adenosylmethionine, SAM; S-adenosylcysteine.
